Reaction: Dolichol phosphate, human uterine homolog (MNXM1107956) + (alpha-D-Mannosyl)7-beta-D-mannosyl-diacetylchitobiosyldiphosphodolichol, human uterine homolog (MNXM9456) = Dolichyl phosphate D-mannose (MNXM2667) + (alpha-D-Mannosyl)6-beta-D-mannosyl-diacetylchitobiosyldiphosphodolichol, human uterine homolog (MNXM9453)
Not balanced or not checked.

The same reaction in each source database:
- BiGG: H+ + 0.1 Dolichol phosphate, human uterine homolog + 0.1 (alpha-D-Mannosyl)7-beta-D-mannosyl-diacetylchitobiosyldiphosphodolichol, human uterine homolog = 0.1 Dolichyl phosphate D-mannose, human uterine homolog + 0.1 (alpha-D-Mannosyl)6-beta-D-mannosyl-diacetylchitobiosyldiphosphodolichol, human uterine homolog

Names: Dolichyl-phosphate-mannose-glycolipid alpha-mannosyltransferase (uterus)

Source identifiers: BiGG DOLPMT3_Uer
MetaNetX MNXR142818
